Organism: Salmonella typhimurium (strain LT2 / SGSC1412 / ATCC 700720)

Sub-pathway: XMP from xanthine
Step 1 of 1: Xanthine-guanine phosphoribosyltransferase, gene gpt (STM0317), UniProt P0A277, EC 2.4.2.-, 2.4.2.22
  guanine + 5-phospho-alpha-D-ribose 1-diphosphate => GMP + diphosphate [RHEA:25424]
  xanthine + 5-phospho-alpha-D-ribose 1-diphosphate => XMP + diphosphate [RHEA:10800]
  hypoxanthine + 5-phospho-alpha-D-ribose 1-diphosphate => IMP + diphosphate [RHEA:17973]
  Cofactors: Mg(2+)
  Location: Cell inner membrane; Peripheral membrane protein
  Evidence for the pathway: by sequence model

Pathway: XMP biosynthesis via salvage pathway (purine metabolism) in Salmonella typhimurium (strain LT2 / SGSC1412 / ATCC 700720).
